# Kv channel-interacting protein 4 (gene KCNIP4, UniProt Q6PIL6, HMDBP07752, locus 4p15.32); also called A-type potassium channel modulatory protein 4, Calsenilin-like protein, KChIP4, Potassium channel-interacting protein 4

Organism: Homo sapiens
Location: Cell membrane; Peripheral membrane protein
General function: Involved in calcium ion binding
Specific function: Regulatory subunit of Kv4/D (Shal)-type voltage-gated rapidly inactivating A-type potassium channels. Probably modulates channels density, inactivation kinetics and rate of recovery from inactivation in a calcium-dependent and isoform-specific manner. In vitro, modulates KCND2/Kv4.2 and KCND3/Kv4.3 currents
Domains: efhand (PF00036)

## Associated metabolites
Calcium

## Gene Ontology
Function: cation binding; calcium ion binding; binding; metal ion binding; ion binding

## References
PMID 15815621, PMID 15489334, PMID 11847232, PMID 11805342